EC 4.2.3.39: epi-cedrol synthase

Other names: 8-epicedrol synthase; epicedrol synthase
Class: Lyases (EC 4.-.-.-) > Carbon-oxygen lyases (EC 4.2.-.-) > Acting on phosphates (EC 4.2.3.-)
Reaction catalysed:
- (2E,6E)-farnesyl diphosphate + H2O = epi-cedrol + diphosphate
Rhea reactions: (2E,6E)-farnesyl diphosphate + H2O = epi-cedrol + diphosphate (RHEA:26115)
Comments:
- Similar to many other plant terpenoid synthases, this enzyme produces many products from a single substrate.
- The predominant product is the cyclic sesquiterpenoid alcohol, 8-epi-cedrol, with minor products including cedrol and the olefins alpha-cedrene, beta-cedrene, (E)-beta-farnesene and (E)-alpha-bisabolene.
Cofactors recorded on its proteins: Mg(2+) (1), Mn(2+) (1)
Pathways recorded on its proteins:
- Secondary metabolite biosynthesis; terpenoid biosynthesis (1)

Swiss-Prot proteins (1 in 1 organisms):
- Artemisia annua (Sweet wormwood): ECS1 (Q9LLR9)
